Oxidative phosphorylation
Danio rerio pathway, WikiPathways WP1335
This pathway was inferred from Homo sapiens pathway WP623(r29958)] with a 65% conversion rate.
Classified as: oxidative phosphorylation pathway

Oxidative phosphorylation is the process in which ATP is formed as a result of the transfer of electrons from NADH or FADH2 to O2 by a series of electron carriers. This process, which takes place in mitochondria, is the major source of ATP in aerobic organisms. Source.

Interactions (the order is not curated; it follows the arrows of the diagram):
1. ADP -> ATP synthase (atp5d (atp5f1d), ATP5G3, ATP5G1, ATP6, atp5o (atp5po), atp5f1 (atp5pb), atp5l (atp5mg), mt-atp6, mt-co3 (COX3), ATP5G2, atp5h (atp5pd), ATP6AP1 (atp6ap1b), ATP5E, ATP5I (atp5meb), ATP5B (atp5f1b), atp5s (dmac2l), atp5j (atp5pf), atp6ap2, LOC402883 (atp5mf), atp5a1 (atp5f1a))
2. ATP synthase (atp5d (atp5f1d), ATP5G3, ATP5G1, ATP6, atp5o (atp5po), atp5f1 (atp5pb), atp5l (atp5mg), mt-atp6, mt-co3 (COX3), ATP5G2, atp5h (atp5pd), ATP6AP1 (atp6ap1b), ATP5E, ATP5I (atp5meb), ATP5B (atp5f1b), atp5s (dmac2l), atp5j (atp5pf), atp6ap2, LOC402883 (atp5mf), atp5a1 (atp5f1a)) -> ATP (also taking part, side not shown in the drawing: Hydrogen)
3. NADH -> Nicotinamide nucleotide transhydrogenase. (NDUFS7, NDUFA4 (coxfa4b), LOC727762, ndufs5, ndufb9, ndufs1, zgc:100908 (ndufa3), zgc:77820 (ndufb7), zgc:73329 (ndufb2), CI-SGDH, ndufs6, KFYI, ndufv3, ndufb8, ndufa8, ndufab1 (ndufab1b), zgc:114172 (ndufa5), zgc:73375 (ndufb6), ndufa10, LOC100149467, zgc:92850 (ndufa7), zgc:110155 (ndufc2), ndufs4, ND4L, LOC100003066 (ndufa4l2a), ndufb10, GZMB, ndufs3, zgc:73198 (ndufv2), ND5, ND3, zgc:112340 (ndufa2), ndufb4, ndufs2, ndufs8 (ndufs8a), ndufb5, ND1, ndufa6, ND6, zgc:66391 (ndufa11), ndufv1, ND4, ND2)
4. Nicotinamide nucleotide transhydrogenase. (NDUFS7, NDUFA4 (coxfa4b), LOC727762, ndufs5, ndufb9, ndufs1, zgc:100908 (ndufa3), zgc:77820 (ndufb7), zgc:73329 (ndufb2), CI-SGDH, ndufs6, KFYI, ndufv3, ndufb8, ndufa8, ndufab1 (ndufab1b), zgc:114172 (ndufa5), zgc:73375 (ndufb6), ndufa10, LOC100149467, zgc:92850 (ndufa7), zgc:110155 (ndufc2), ndufs4, ND4L, LOC100003066 (ndufa4l2a), ndufb10, GZMB, ndufs3, zgc:73198 (ndufv2), ND5, ND3, zgc:112340 (ndufa2), ndufb4, ndufs2, ndufs8 (ndufs8a), ndufb5, ND1, ndufa6, ND6, zgc:66391 (ndufa11), ndufv1, ND4, ND2) -> Hydrogen
5. Nicotinamide nucleotide transhydrogenase. (NDUFS7, NDUFA4 (coxfa4b), LOC727762, ndufs5, ndufb9, ndufs1, zgc:100908 (ndufa3), zgc:77820 (ndufb7), zgc:73329 (ndufb2), CI-SGDH, ndufs6, KFYI, ndufv3, ndufb8, ndufa8, ndufab1 (ndufab1b), zgc:114172 (ndufa5), zgc:73375 (ndufb6), ndufa10, LOC100149467, zgc:92850 (ndufa7), zgc:110155 (ndufc2), ndufs4, ND4L, LOC100003066 (ndufa4l2a), ndufb10, GZMB, ndufs3, zgc:73198 (ndufv2), ND5, ND3, zgc:112340 (ndufa2), ndufb4, ndufs2, ndufs8 (ndufs8a), ndufb5, ND1, ndufa6, ND6, zgc:66391 (ndufa11), ndufv1, ND4, ND2) -> NAD

Genes and proteins (54): ndufs7, atp5f1d, coxfa4b, ndufs5, ndufb9, ndufs1, ndufa3, ndufb7, ndufb2, ATP6, ndufs6, ndufv3, ndufb8, ndufa8, ndufab1b, ndufa5, ndufb6, ndufa10, LOC100149467, atp5po, ndufa7, atp5pb, ndufc2, atp5mg, COX3, ndufs4, ND4L, ndufa4l2a, ndufb10, atp5pd, ndufs3, ndufv2, ND5, ND3, ndufa2, ndufb4, ndufs2, ndufs8a, atp6ap1b, ndufb5, atp5meb, atp5f1b, ND1, dmac2l, atp5pf, atp6ap2, atp5mf, ndufa6, ND6, ndufa11, atp5f1a, ndufv1, ND4, ND2

Metabolites: NAD, NADH, ADP, ATP, Hydrogen

Literature for components:
- ADP: PMID 15869601
- ATP: PMID 15490415
References:
- Mitchell P (1979) Keilin's respiratory chain concept and its chemiosmotic consequences. Science. PMID 388618
- Rutkowski B et al. (2004) Disturbances of purine nucleotide metabolism in uremia. Semin Nephrol. PMID 15490415
- Mitchell P et al. (1967) Chemiosmotic hypothesis of oxidative phosphorylation. Nature. PMID 4291593
- Quinton TM et al. (2005) Lipid rafts are required in Galpha(i) signaling downstream of the P2Y12 receptor during ADP-mediated platelet activation. J Thromb Haemost. PMID 15869601
- Rich PR (2003) The molecular machinery of Keilin's respiratory chain. Biochem Soc Trans. PMID 14641005
- Porter RK et al. (1995) Mitochondrial proton conductance and H+/O ratio are independent of electron transport rate in isolated hepatocytes. Biochem J. PMID 7654171
- Crane FL (2001) Biochemical functions of coenzyme Q10. J Am Coll Nutr. PMID 11771674
- Mathews FS (1985) The structure, function and evolution of cytochromes. Prog Biophys Mol Biol. PMID 3881803
- Dimroth P et al. (2000) Crucial role of the membrane potential for ATP synthesis by F(1)F(o) ATP synthases. J Exp Biol. PMID 10600673
- Schultz BE et al. (2001) Structures and proton-pumping strategies of mitochondrial respiratory enzymes. Annu Rev Biophys Biomol Struct. PMID 11340051
- Tager JM et al. (1966) Chemi-osmotic theory of oxidative phosphorylation. Nature. PMID 4381909